Category: Malignant neoplasm of gallbladder
Organism: Homo sapiens
Source: DisGeNet, disease

Members (10):
BCL2, CCKAR, EGFR, ERBB2, ERBB3, ERBB4, KEAP1, KRAS, TP53, UCHL1